The lectin complement pathway following activation by FCN1 lectin (Human).
GO-CAM causal activity model. Organism: Homo sapiens.
Gene products: C2, C3, C3AR1, C4A, C5, C5AR1, C6, C7, C8A, C8B, C8G, C9, FCN1, MASP1, MASP2

Activities:
1. pattern recognition receptor activity, enabled by FCN1 [direct assay: PMID 21037097]
   occurs in: symbiont cell surface [PMID 16116205]
   part of: complement activation, lectin pathway [PMID 16116205]
   small-molecule activator (+): carbohydrate derivative (located in symbiont cell surface)
   directly positively regulates (+) step 2 (MASP1 serine-type endopeptidase activity) [direct assay: PMID 9087411]
2. serine-type endopeptidase activity, enabled by MASP1 [direct assay: PMID 23386610]
   input: MASP1 [PMID 23386610]
   occurs in: symbiont cell surface [PMID 22966085]
   part of: zymogen activation (part of complement activation, lectin pathway) [PMID 23386610]
   directly positively regulates (+) step 3 (MASP1 serine-type endopeptidase activity) [direct assay: PMID 23386610]
3. serine-type endopeptidase activity, enabled by MASP1 [direct assay: PMID 22691502]
   input: MASP2 [PMID 22691502]
   occurs in: symbiont cell surface [PMID 22966085]
   part of: zymogen activation (part of complement activation, lectin pathway) [PMID 22691502]
   directly positively regulates (+) step 6 (MASP2 serine-type endopeptidase activity) [direct assay: PMID 22691502]; step 4 (MASP2 serine-type endopeptidase activity) [direct assay: PMID 22691502]
4. serine-type endopeptidase activity, enabled by MASP2 [direct assay: PMID 22691502]
   input: C4A [PMID 22691502]
   occurs in: symbiont cell surface [PMID 22966085]
   part of: protein maturation (part of complement activation, lectin pathway) [PMID 22691502]
   directly positively regulates (+) step 5 (C4A antigen binding) [direct assay: PMID 22691502]
5. antigen binding, enabled by C4A [direct assay: PMID 8538770]
   occurs in: symbiont cell surface [PMID 8538770]
   part of: opsonization (part of complement activation, lectin pathway) [PMID 8538770]
   directly positively regulates (+) step 7 (C2 serine-type endopeptidase activity) [direct assay: PMID 8538770]; step 10 (C2 serine-type endopeptidase activity) [direct assay: PMID 8538770]
6. serine-type endopeptidase activity, enabled by MASP2 [direct assay: PMID 22691502]
   input: C2 [PMID 22691502]
   occurs in: symbiont cell surface [PMID 22966085]
   part of: zymogen activation (part of complement activation, lectin pathway) [PMID 22691502]
   directly positively regulates (+) step 7 (C2 serine-type endopeptidase activity) [direct assay: PMID 22691502]
7. serine-type endopeptidase activity, enabled by C2 [direct assay: PMID 17027507, PMID 6906228]
   input: C3 [PMID 17027507, PMID 6906228]
   occurs in: symbiont cell surface [PMID 6602833]
   part of: protein maturation (part of complement activation, lectin pathway) [PMID 6906228]
   directly positively regulates (+) step 9 (C3 antigen binding) [direct assay: PMID 17027507, PMID 6906228]; step 8 (C3 chemokine activity) [direct assay: PMID 17027507, PMID 6906228]
8. chemokine activity, enabled by C3 [direct assay: PMID 5778786]
   input: C3AR1 [PMID 37852260]
   occurs in: extracellular region [PMID 37852260]
   part of: leukocyte chemotaxis (part of complement activation) [PMID 342601]
9. antigen binding, enabled by C3 [direct assay: PMID 3897448]
   occurs in: symbiont cell surface [PMID 3897448]
   part of: opsonization (part of complement activation, lectin pathway) [PMID 3897448]
   directly positively regulates (+) step 10 (C2 serine-type endopeptidase activity) [direct assay: PMID 3897448]
10. serine-type endopeptidase activity, enabled by C2 [direct assay: PMID 18204047]
   input: C5 [PMID 18204047]
   occurs in: symbiont cell surface [PMID 6602833]
   part of: protein maturation (part of activation of membrane attack complex (part of complement activation, lectin pathway)) [PMID 18204047]
   directly positively regulates (+) step 12 (membrane attack complex wide pore channel activity) [direct assay: PMID 18204047]; step 11 (C5 chemokine activity) [direct assay: PMID 18204047]
11. chemokine activity, enabled by C5 [direct assay: PMID 342601]
   input: C5AR1 [PMID 37852260]
   occurs in: extracellular region [PMID 37852260]
   part of: leukocyte chemotaxis (part of complement activation) [PMID 342601]
12. wide pore channel activity, enabled by membrane attack complex (made of C5, C6, C7, C8A, C8B, C8G, C9) [direct assay: PMID 30552328]
   occurs in: other organism cell membrane [PMID 30552328]
   part of: killing of cells of another organism (part of complement activation) [PMID 30552328]
Other statements:
- symbiont cell surface